Ptprz1: innate immunity interactions
Curated in InnateDB. Organism: Mus musculus.

- Sox2 interacts with Ptprz1 (physical association; Ptprz1 dna). chromatin immunoprecipitation assay, squamous epithelial cell, squamous cell carcinoma cell, PMID 24909994